Ortholog: bcl-6 corepressor
KEGG ortholog K23215
Symbol: BCOR

## Pathways
  Polycomb repressive complex (map03083)

## Diseases
  Microphthalmia, syndromic (H02170)

## Functional classification
  KEGG Orthology (KO) > Brite Hierarchies > Protein families: genetic information processing > Chromosome and associated proteins
  Chromosome and associated proteins > Eukaryotic type > Histone modification proteins > Polycomb repressive complex (PRC) and associated proteins > Noncanonical PRC1 (PRC1.1)

## Genes in model organisms
  Homo sapiens (human): BCOR
  Mus musculus (house mouse): Bcor
  Rattus norvegicus (rat): Bcor
  Danio rerio (zebrafish): bcor

## Cross-references
  GO: 0042826

## References
  Huynh KD et al. BCoR, a novel corepressor involved in BCL-6 repression. Genes Dev 14:1810-23 (2000) doi:10.1101/gad.14.14.1810
